ADP-ribosyltransferase 4
KEGG ortholog K06717
Symbol: ART4, DO, CD297
EC: 2.4.2.31

Functional classification:
* KEGG Orthology (KO) > Brite Hierarchies > Protein families: signaling and cellular processes > CD molecules
* KEGG Orthology (KO) > Brite Hierarchies > Protein families: signaling and cellular processes > Glycosylphosphatidylinositol (GPI)-anchored proteins
* Enzymes > 2. Transferases > 2.4  Glycosyltransferases > 2.4.2  Pentosyltransferases > 2.4.2.31  NAD+---protein-arginine ADP-ribosyltransferase
* CD molecules > Proteins
* Glycosylphosphatidylinositol (GPI)-anchored proteins > Enzymes

Genes in model organisms:
* Homo sapiens (human): ART4
* Mus musculus (house mouse): Art4
* Rattus norvegicus (rat): Art4

Cross-references:
* GO: 0106274

References:
* Gubin AN et al. Identification of the dombrock blood group glycoprotein as a polymorphic member of the ADP-ribosyltransferase gene family. Blood 96:2621-7 (2000)
* Grahnert A et al. The orthologue of the "acatalytic" mammalian ART4 in chicken is an arginine-specific mono-ADP-ribosyltransferase. BMC Mol Biol 9:86 (2008) doi:10.1186/1471-2199-9-86
